SynGO synapse annotation of Purg
Organism: Mus musculus
Type: Gene Ontology causal activity model
Rationale: The protein co-purifies with post-synaptic densities in a purification scheme starting from juvenile mouse hippocampus, and is identified by mass spectrometry. - The protein is listed in Sup.Table S12 tab "other fractions". 19/09/2018 Pim - Protein mentioned on row 2714 of Suppl.Table.12. Experimental description: "juvenile mouse hippocampus"

Annotated activities:
1. activity of Purg [cell fractionation, mass spectrometry: PMID 25211037]
   occurs in: synapse (part of hippocampal formation) [PMID 25211037]

Gene products: Purg